MIR125A (microRNA 125a)
Signalling relations curated in SPIKE. Organism: Homo sapiens.

- Upstream: ESR1 inhibits (-) MIR125A. miRNA maturation is hormonally suppressed by activated ERa through its association with the Drosha complex [Yamagata 2009, PMID 19854141]